Reaction: hexadecanoyl-CoA + 2 FERROCYTOCHROME-B5 + O2 = (9Z)-hexadecenoyl-CoA + 2 FERRICYTOCHROME-B5 + 2 H2O
Not balanced or not checked.

The same reaction in each source database:
- ModelSEED: O2 + 2 H+ + Palmitoyl-CoA + 2 FERROCYTOCHROME-B5 = 2 H2O + 16:1-delta9-CoA + 2 FERRICYTOCHROME-B5

Names: RXN-10664.c; RXN-10664.r; prostaglandin-endoperoxide synthase
EC numbers: 1.14.99.1 (prostaglandin-endoperoxide synthase)
Source identifiers: ModelSEED rxn21018, ModelSEED rxn21019
MetaNetX MNXR175797
